Relations of Homo sapiens LERFS in Comparative Toxicogenomics Database, through Pathway Commons

LERFS is affected by S-(1,2-dichlorovinyl)-L-cysteine [PMID 35811015]; bisphenol A [PMID 31715268]; formaldehyde [PMID 27905399]; lipopolysaccharide [PMID 35811015].